Protease activity in epithelial morphogenesis via f2rl1.2, spint1a, st14a (D. rerio)
GO-CAM causal activity model. Organism: Danio rerio.

Activities:
1. peptidase inhibitor activity, enabled by spint1a [mutant phenotype: PMID 29301867]
   directly negatively regulates (-) step 2 (st14a peptidase activity) [mutant phenotype: PMID 29301867]

2. peptidase activity, enabled by st14a [direct assay: PMID 29301867]
   input: f2rl1.2 [PMID 29301867]
   part of: protein processing (input f2rl1.2) [PMID 29301867]
   directly positively regulates (+) step 3 (f2rl1.2 activity) [direct assay: PMID 29301867]

3. activity of f2rl1.2 [genetic interaction, mutant phenotype: PMID 29301867]
   is causally upstream of or within step 4 (morphogenesis of an epithelium) [genetic interaction, mutant phenotype: PMID 29301867]

4. morphogenesis of an epithelium
   occurs in: epidermal superficial stratum [PMID 29301867]

5. peptidase inhibitor activity, enabled by spint1a [mutant phenotype: PMID 29301867]
   directly negatively regulates (-) step 6 (st14a peptidase activity) [mutant phenotype: PMID 29301867]

6. peptidase activity, enabled by st14a [direct assay: PMID 29301867]
   input: f2rl1.2 [PMID 29301867]
   part of: protein processing (input f2rl1.2) [PMID 29301867]
   directly positively regulates (+) step 7 (f2rl1.2 activity) [direct assay: PMID 29301867]

7. activity of f2rl1.2 [genetic interaction, mutant phenotype: PMID 29301867]
   is causally upstream of or within, negative effect (-) step 8 (cell population proliferation) [genetic interaction, mutant phenotype: PMID 29301867]

8. cell population proliferation
   occurs in: epidermal superficial stratum [PMID 29301867]

9. peptidase inhibitor activity, enabled by spint1a [mutant phenotype: PMID 29301867]
   directly negatively regulates (-) step 10 (st14a peptidase activity) [mutant phenotype: PMID 29301867]

10. peptidase activity, enabled by st14a [direct assay: PMID 29301867]
   input: f2rl1.2 [PMID 29301867]
   part of: protein processing (input f2rl1.2) [PMID 29301867]
   directly positively regulates (+) step 11 (f2rl1.2 activity) [direct assay: PMID 29301867]

11. activity of f2rl1.2 [genetic interaction, mutant phenotype: PMID 29301867]
   is causally upstream of, negative effect (-) step 12 (cell population proliferation) [genetic interaction, mutant phenotype: PMID 29301867]

12. cell population proliferation
   occurs in: epidermal basal stratum [PMID 29301867]

Gene products: f2rl1.2, spint1a, st14a